MNXR104313: Selenocysteine lyase (nadph)

Reaction: L-alanine (MNXM1105732) + hydrogenselenide (MNXM1368697) + NADP(+) (MNXM5) = L-selenocysteine (MNXM732923) + NADPH (MNXM738702)
Mass and charge balanced.

The same reaction in each source database:
- BiGG SELCYSLY3 (Selenocysteine lyase (nadph)): L-Alanine + Nicotinamide adenine dinucleotide phosphate + Selenide = Nicotinamide adenine dinucleotide phosphate - reduced + Selenocysteine
